Regulator: CDC20
Type: protein
Organism: Homo sapiens
Identifier: Q12834
Protein name: Cell division cycle protein 20 homolog

Targets:
1. CDC20 up-regulates the activity of APC-c (complex) by binding. PMID 16896351, PMID 23287467, PMID 23979597
2. CDC20 up-regulates the activity of UBE2S by binding. PMID 19822757
3. CDC20 destabilizes CCNB1 by binding. PMID 11285280
4. CDC20 destabilizes FBXO31 by binding. PMID 29343641
5. CDC20 destabilizes PHF8 by binding. PMID 23979597
6. CDC20 destabilizes REV1 by binding. PMID 23287467
7. CDC20 destabilizes SP100 by binding. PMID 22086178
8. CDC20 is a component of MCC (complex). PMID 25092294